# STARD3
Organism: Homo sapiens
Identifier: Q14849
Protein name: StAR-related lipid transfer protein 3

Regulation collected from pathway and interaction resources:
1. Signalling regulators without a cited paper, each activates STARD3: BMX [Wang]
2. SP1 (Transcription factor Sp1) induces transcription of STARD3 [ExTRI, GEREDB, RegNetwork, TRED, TRRUST, DoRothEA confidence A; PMID 12802284]
3. Binding partners, no direction known: MOSPD2 [HINT, IntAct; PMID 33124732, 29858488]; VAPA [ELM, HINT, LMPID, Lit-BM-17; PMID 24105263, 33124732]; VAPB [ELM, HINT, KEGG, LMPID, Lit-BM-17; PMID 24105263, 33124732, 33961781, 26186194]

Intercellular roles and location: intracellular, transmembrane